RHEA:28122: undecaprenol kinase

Enzyme classification: EC 2.7.1.66, undecaprenol kinase
Equation: di-trans,octa-cis-undecaprenol + ATP = di-trans,octa-cis-undecaprenyl phosphate + ADP + H(+)
Left side:
- di-trans,octa-cis-undecaprenol [ditrans,polycis-undecaprenol]: CHEBI:61216; formula C55H90O, charge 0; SMILES CC(C)=CCC/C(C)=C/CC/C(C)=C/CC/C(C)=C\CC/C(C)=C\CC/C(C)=C\CC/C(C)=C\CC/C(C)=C\CC/C(C)=C\CC/C(C)=C\CC/C(C)=C\CO
- ATP [ATP(4−)]: CHEBI:30616; formula C10H12N5O13P3, charge -4; SMILES Nc1ncnc2c1ncn2[C@@H]1O[C@H](COP(=O)([O-])OP(=O)([O-])OP(=O)([O-])[O-])[C@@H](O)[C@H]1O
Right side:
- di-trans,octa-cis-undecaprenyl phosphate [ditrans,polycis-undecaprenyl phosphate(2−)]: CHEBI:60392; formula C55H89O4P, charge -2; SMILES CC(C)=CCC/C(C)=C/CC/C(C)=C/CC/C(C)=C\CC/C(C)=C\CC/C(C)=C\CC/C(C)=C\CC/C(C)=C\CC/C(C)=C\CC/C(C)=C\CC/C(C)=C\COP(=O)([O-])[O-]
- ADP [ADP(3−)]: CHEBI:456216; formula C10H12N5O10P2, charge -3; SMILES Nc1ncnc2c1ncn2[C@@H]1O[C@H](COP(=O)([O-])OP(=O)([O-])[O-])[C@@H](O)[C@H]1O
- H(+) [hydron]: CHEBI:15378; formula H, charge 1; SMILES [H+]
Reaction SMILES (left to right): CC(C)=CCC/C(C)=C/CC/C(C)=C/CC/C(C)=C\CC/C(C)=C\CC/C(C)=C\CC/C(C)=C\CC/C(C)=C\CC/C(C)=C\CC/C(C)=C\CC/C(C)=C\CO.NC1=NC=NC2=C1N=CN2[C@@H]1O[C@H](COP(=O)([O-])OP(=O)([O-])OP(=O)([O-])[O-])[C@@H](O)[C@H]1O>>CC(C)=CCC/C(C)=C/CC/C(C)=C/CC/C(C)=C\CC/C(C)=C\CC/C(C)=C\CC/C(C)=C\CC/C(C)=C\CC/C(C)=C\CC/C(C)=C\CC/C(C)=C\COP(=O)([O-])[O-].NC1=NC=NC2=C1N=CN2[C@@H]1O[C@H](COP(=O)([O-])OP(=O)([O-])[O-])[C@@H](O)[C@H]1O.[H+]
Status: approved, chemically balanced.
Gene Ontology function: GO:0036433 di-trans, poly-cis-undecaprenol kinase activity
Cross-references: KEGG R05626; MetaCyc UNDECAPRENOL-KINASE-RXN

Enzymes curated in Swiss-Prot (2 proteins, 2 organisms):
- Bacillus subtilis (strain 168): dgkA, Undecaprenol kinase (P19638; experimental; PMID:17535816)
- Streptococcus mutans serotype c (strain ATCC 700610 / UA159): dgkA, Undecaprenol kinase (Q05888; experimental; PMID:12654811)

Literature: PMID:17535816
